Pathway figure: Binary Fate Decisions in Differentiating Neurons
Paper: Binary Fate Decisions in Differentiating Neurons. David Jukam, et al. Curr Opin Neurobiol. ;20(1):6-13. PMC2827633, F3
Automatic matches of the figure's words to Caenorhabditis elegans gene names (unchecked): glp-1, gip-1, tbx-37, tbx-38, cog-1, die-1, mir-273

Caption: a) In 4-cell embryo, Delta/Notch signaling (apx-1 to glp-1) induces fate difference between ABa and ABp blastomeres. ASEL always descends from ABa blastomere lineage, while ASER always descends from ABp blastomere. Forked pathway indicates cell divisions along anterior/posterior axis. At a hybrid state, ASE-R/L both express specific subtype genes. A bistable feedback loop then mediates terminal differentiation of ASE-R or L fates.b) Schematic of C. elegans head showing position of adult ASEL (yellow) and ASER (Green) neurons with projections.
